Candidate Homo sapiens genes, from OCR of the figure and alias matching: RAC1, MAPKAPK2, MAPKAPK5, MAPKAPK3

Caption: MAPK/AP-1 signaling pathway. MAPKs are regulated by a cascade of phosphorylation and dephosphorylation of threonine and serine residues, triggered by tyrosine kinase receptors (RTK) activation, protein tyrosine kinase (TK), cytokine receptors (CR), heterotrimeric G protein-coupled receptors (GPCR), growth factors (GF), or ROS/RNS. ATF: activating transcription factor; AP-1: Activator Protein—1; MLK: Mixed-Lineage Kinase; MEK: MAPK/ERK Kinase; MKK: Mitogen-Activated Protein Kinase; ERK: Extracellular Signal-Regulated Kinase; JNK: c Jun N-terminal Kinase
Paper: Nitroxidative Stress, Cell—Signaling Pathways, and Manganese Porphyrins: Therapeutic Potential in Neuropathic Pain. Álvaro José Chávez Silva, et al. Int J Mol Sci. 2025 Mar;26(5). PMC11900433, F8
Pathway figure: MAPK/AP-1 signaling pathway
